Relations of Homo sapiens ELOBP2 in Comparative Toxicogenomics Database, through Pathway Commons

ELOBP2 is affected by DDT [PMID 25014179].